hsa-miR-1228-5p
Homo sapiens, miRTarBase

Content: experimentally tested microRNA to target interactions; genes are those of the organism named

Repressed targets with strong evidence (1):
- MIF (macrophage migration inhibitory factor): ELISA, Luciferase reporter assay, qRT-PCR, Western blot; PMID 28465246

Weak evidence from HITS-CLIP, PMID 19536157 (1):
- NOB1 (NIN1 (RPN12) binding protein 1 homolog)

Weak evidence from HITS-CLIP, PMID 23313552 (4):
ZNF749, ZNF652, SCNM1, TERF2

Weak evidence from HITS-CLIP, PMID 23824327 (7):
CHMP1B, DHTKD1, NPR1, PPTC7, RBBP9, UBE2D4, WDR75

Weak evidence from HITS-CLIP, PMID 27418678 (3):
MAPKAPK5, NRIP3, ZNF460

Weak evidence from HITS-CLIP, PMID 28735896 (1):
- OCLN (occludin)

Weak evidence from PAR-CLIP, PMID 20371350 (2):
AFG1L, TRIM29

Weak evidence from PAR-CLIP, PMID 21572407 (1):
IFNAR2

Weak evidence from PAR-CLIP, PMID 23446348 (3):
LSG1, ZCCHC8, H4C8

Weak evidence from PAR-CLIP, PMID 23592263 (10):
- HCFC1 (host cell factor C1)
- SLC36A1 (solute carrier family 36 member 1)
- THY1 (Thy-1 cell surface antigen)
- SLC9A3 (solute carrier family 9 member A3)
- ENG (endoglin)
- BBC3 (BCL2 binding component 3)
- DLGAP4 (DLG associated protein 4)
- CHST12 (carbohydrate sulfotransferase 12)
- PPP1R14A (protein phosphatase 1 regulatory inhibitor subunit 14A)
- SYNGR1 (synaptogyrin 1)

Weak evidence from PAR-CLIP, PMID 26701625 (9):
- ZBTB22 (zinc finger and BTB domain containing 22)
- NF2 (NF2, moesin-ezrin-radixin like (MERLIN) tumor suppressor)
- SEC16A (SEC16 homolog A, endoplasmic reticulum export factor)
- ARL8A (ARF like GTPase 8A)
- MIDEAS (mitotic deacetylase associated SANT domain protein)
- SCAMP4 (secretory carrier membrane protein 4)
- CLU (clusterin)
- SELENON (selenoprotein N)
- CDC37 (cell division cycle 37, HSP90 cochaperone)

Weak evidence from PAR-CLIP, PMID 27292025 (3):
- ZNF329 (zinc finger protein 329)
- ATL2 (atlastin GTPase 2)
- MDM2 (MDM2 proto-oncogene)
